Curated chemical-gene interactions, Comparative Toxicogenomics Database
Organism: Rattus norvegicus

The compound affects the expression of protein:
- Atp2a2, Pln (PMID 18088389)
- Bax, Bcl2 (PMID 15978173)

The compound results in increased phosphorylation of protein:
- Akt1, Creb1 (PMID 15978173)

The compound affects the expression of mRNA:
- Atp2a2, Pln (PMID 18088389)

The compound results in decreased phosphorylation of protein:
- Pten (PMID 15978173)

Interactions in context:
- the compound inhibits the reaction [Cyclophosphamide results in decreased expression of AMH protein] (PMID 32456565)
- the compound inhibits the reaction [Nitroprusside results in decreased expression of BID protein modified form] (PMID 18311796)
- the compound inhibits the reaction [Nitroprusside results in increased cleavage of and results in increased localization of BID protein] (PMID 18311796)
- the compound inhibits the reaction [Cyclophosphamide results in increased expression of CASP3 protein] (PMID 32456565)
- the compound inhibits the reaction [Nitroprusside results in increased activity of CASP3 protein] (PMID 18311796)
- the compound inhibits the reaction [Nitroprusside results in increased activity of CASP7 protein] (PMID 18311796)
- the compound inhibits the reaction [Nitroprusside results in increased activity of CASP8 protein] (PMID 18311796)
- the compound inhibits the reaction [Cyclophosphamide results in increased expression of FSHB protein] (PMID 32456565)
- the compound inhibits the reaction [Cyclophosphamide results in decreased expression of HMOX1 mRNA] (PMID 32456565)
- the compound inhibits the reaction [Cyclophosphamide results in decreased expression of HMOX1 protein] (PMID 32456565)
- the compound inhibits the reaction [Nitroprusside results in decreased expression of HMOX1 protein] (PMID 18311796)
- the compound inhibits the reaction [Cyclophosphamide results in increased expression of IL1B mRNA] (PMID 32456565)
- the compound inhibits the reaction [Cyclophosphamide results in increased expression of IL6 mRNA] (PMID 32456565)
- the compound inhibits the reaction [Cyclophosphamide results in increased expression of LHB protein] (PMID 32456565)
- the compound inhibits the reaction [Cyclophosphamide results in decreased expression of NFE2L2 mRNA] (PMID 32456565)
- the compound inhibits the reaction [Thioacetamide results in decreased expression of NFE2L2 protein] (PMID 30295103)
- Verapamil promotes the reaction [the compound inhibits the reaction [Thioacetamide results in decreased expression of NFE2L2 protein]] (PMID 30295103)
- the compound inhibits the reaction [Thioacetamide results in decreased expression of NQO1 protein] (PMID 30295103)
- Verapamil promotes the reaction [the compound inhibits the reaction [Thioacetamide results in decreased expression of NQO1 protein]] (PMID 30295103)
- the compound inhibits the reaction [Thioacetamide results in decreased activity of SOD1 protein] (PMID 30295103)
- [Verapamil co-treated with the compound] inhibits the reaction [Thioacetamide results in decreased activity of SOD1 protein] (PMID 30295103)
- the compound inhibits the reaction [Cyclophosphamide results in increased expression of TNF mRNA] (PMID 32456565)
- the compound inhibits the reaction [Nitroprusside results in increased phosphorylation of TP53 protein] (PMID 18311796)

Effects on cell and tissue processes:
- the compound inhibits the reaction [Nitroprusside results in increased apoptotic process], in Chondrocytes (PMID 18311796)
- the compound results in decreased apoptotic process, in Chondrocytes (PMID 18311796)
- the compound inhibits the reaction [Streptozocin affects axo-dendritic transport], in Sciatic Nerve (PMID 11099694)
- the compound inhibits the reaction [[Cyclophosphamide affects cAMP metabolic process] which results in decreased abundance of Cyclic AMP], in Ovary (PMID 32456565)
- the compound inhibits the reaction [[Cyclophosphamide affects estrogen metabolic process] which results in decreased abundance of Estradiol], in Serum (PMID 32456565)
- the compound inhibits the reaction [[Cyclophosphamide affects glutathione metabolic process] which results in decreased abundance of Glutathione], in Ovary (PMID 32456565)
- the compound inhibits the reaction [Cyclophosphamide results in increased leukocyte migration involved in inflammatory response], in Ovary (PMID 32456565)
- the compound inhibits the reaction [[Cyclophosphamide results in increased lipid oxidation] which results in increased abundance of Malondialdehyde], in Ovary (PMID 32456565)
- the compound inhibits the reaction [Thioacetamide results in increased membrane lipid catabolic process], in Kidney (PMID 30295103)
- [Verapamil co-treated with the compound] inhibits the reaction [Thioacetamide results in increased membrane lipid catabolic process], in Kidney (PMID 30295103)
- the compound inhibits the reaction [Thioacetamide results in increased necrotic cell death], in Kidney (PMID 30295103)
- [Verapamil co-treated with the compound] inhibits the reaction [Thioacetamide results in increased necrotic cell death], in Kidney (PMID 30295103)
- the compound inhibits the reaction [Thioacetamide results in increased response to oxidative stress], in Kidney (PMID 30295103)
- [Verapamil co-treated with the compound] inhibits the reaction [Thioacetamide results in increased response to oxidative stress], in Kidney (PMID 30295103)
- the compound inhibits the reaction [Cyclophosphamide results in decreased superoxide dismutase activity], in Ovary (PMID 32456565)
- the compound inhibits the reaction [Phenylephrine results in increased vasoconstriction], in Arteries (PMID 8230891)
- the compound inhibits the reaction [Phenylephrine results in increased vasoconstriction], in Aorta (PMID 8230891)
- the compound results in increased vasodilation, in Retina, Arterioles (PMID 9570447)

Compound: Cilostazol (MeSH D000077407)
